A lipid-related gene of Danio rerio (LIPID MAPS Proteome Database).

EC Number: 3.5.1.23
Catalytic Activity: N-acylsphingosine + H(2)O = a carboxylate + sphingosine.
Disruption Phenotype: Fishes display severe embryonic morphological and cellular abnormalities such as abnormal morphogenesis in the head and tail, pericardiac edema, defect of blood cell circulation, and an increase of apoptotic cells, especially in the head and neural tube regions, at 36 hours post- fertilization. {ECO:0000269 PubMed:15271994}.
Function: Hydrolyzes the sphingolipid ceramide into sphingosine and free fatty acid at an optimal pH of 6.5-8.5. Acts as a key regulator of sphingolipid signaling metabolites by generating sphingosine at the cell surface. Essential for the metabolism of ceramide and the early development. {ECO:0000269 PubMed:15271994}.
Ptm: N-glycosylated. {ECO:0000269 PubMed:15271994}.
Ptm: O-glycosylated. {ECO:0000269 PubMed:15271994}.
Similarity: Belongs to the neutral ceramidase family. {ECO:0000305}.
Subcellular Location: Cell membrane {ECO:0000269 PubMed:15271994}; Single-pass type II membrane protein {ECO:0000269 PubMed:15271994}.
KEGG pathways: Metabolic pathways; Sphingolipid metabolism
Reactome pathways: Glycosphingolipid metabolism
GO function: ceramidase activity (IDA)
GO process: ceramide metabolic process (IDA); multicellular organismal development (IEA)
GO component: apical plasma membrane (IDA); endoplasmic reticulum membrane (IDA); Golgi membrane (IDA); integral component of plasma membrane (ISS); plasma membrane (IDA)
Domains: Neutral/alkaline nonlysosomal ceramidase

The entry described above is asah2, N-acylsphingosine amidohydrolase 2 (Danio rerio).